Relations of Homo sapiens AMN in Comparative Toxicogenomics Database, through Pathway Commons
Pathway Commons computed the links between genes from records about chemicals. Many just mean that two genes share a chemical or a treatment in the cited papers.

AMN controls expression of TNF [PMID 20514524].
AMN has its expression controlled by TGFB1 [PMID 30165855].
AMN is affected by 17beta-estradiol [PMID 30165855]; CGP 52608 [PMID 28238834]; N(alpha)-methyl-L-tryptophan [PMID 31054353]; all-trans-retinoic acid [PMID 31600526]; aristolochic acid A [PMID 33212167]; benzo[a]pyrene [PMID 27195522, 27901495, 32234424]; cadmium atom [PMID 35301059]; cyclosporin A [PMID 25562108]; dicrotophos [PMID 28302478]; folic acid [PMID 21867686]; lead(0) [PMID 19921347]; methotrexate [PMID 24449571]; obeticholic acid [PMID 27939613]; paracetamol [PMID 29067470]; perfluorooctanoic acid [PMID 36326898]; valproic acid [PMID 29154799, 29501571].
AMN is in a complex with RORA.